Relations of Homo sapiens succinyl-CoA(5-) in Recon X, through Pathway Commons
The pairs below are inferred automatically from reactions and complexes. Any citations are for those, not for the pair itself.

succinyl-CoA(5-) is produced from (R)-methylmalonyl-CoA(5-) [PMID 8990001]; 2-amino-3-oxoadipic acid [PMID 7592562]; 2-oxoglutarate(2-) [PMID 1542694]; S(8)-succinyldihydrolipoamide [PMID 8076640, 9620315]; acetoacetyl-CoA(4-) [PMID 10964512, 11756565]; adipoyl-CoA [PMID 9827430, 15060085]; coenzyme A(4-) [PMID 1542694, 7592562, 8076640, 9620315, 9765291, 9827430 and 4 more]; succinate(2-) [PMID 9765291, 10964512, 11756565].
succinyl-CoA(5-) is used to produce (R)-methylmalonyl-CoA(5-) [PMID 8990001]; 2-amino-3-oxoadipic acid [PMID 7592562]; 5-aminolevulinic acid [PMID 2263504]; ATP(4-) [PMID 9765290, 9765291, 10727444, 13181903, 15234968, 15877282 and 1 more]; S(8)-succinyldihydrolipoamide [PMID 8076640, 9620315]; acetoacetyl-CoA(4-) [PMID 8751852, 10964512, 11756565]; coenzyme A(4-) [PMID 1939222, 2263504, 7592562, 8076640, 9620315, 9765290 and 12 more]; succinate(2-) [PMID 8751852, 9765290, 9765291, 10727444, 10964512, 11756565 and 7 more].
succinyl-CoA(5-) reacts with (R)-carnitine [PMID 15060085, 20560540]; ADP [PMID 9765291]; acetoacetate [PMID 10964512, 11756565]; dihydrolipoamide [PMID 8076640, 9620315]; glycine [PMID 2263504, 7592562]; hydrogenphosphate [PMID 9765290, 9765291, 10727444, 13181903, 15234968, 15877282 and 2 more].